2-Naphthaldehyde (cpd09802) in ModelSEED biochemistry

formula C11H8O, charge 0, mass 156.0; SMILES O=Cc1ccc2ccccc2c1; InChIKey PJKVFARRVXDXAD-UHFFFAOYSA-N

Synonyms: 2-Naphthalenecarboxaldehyde

KEGG C14099

Formed in:
- NAD + (2-Naphthyl)methanol <=> NADH + H+ + 2-Naphthaldehyde (rxn04736, EC 1.1.1.1)
Consumed in:
- H2O + NAD + 2-Naphthaldehyde => NADH + 2 H+ + 2-Naphthoic acid (rxn04737, EC 1.2.1.-)
- 2-Naphthaldehyde => 4-Formylsalicylic acid (rxn04738)